Tryptophan synthase beta chain (gene TRPB, UniProt Q5PD17, HMDBP13294)

Organism: Salmonella enterica subsp. enterica serovar Paratyphi A str. ATCC 9150
EC: 4.2.1.20
Specific function: The beta subunit is responsible for the synthesis of L-tryptophan from indole and L-serine.
Domains: PALP (PF00291)

Pathways:
Biosynthesis of amino acids (map01230); Biosynthesis of secondary metabolites (map01110); Glycine, serine and threonine metabolism (map00260); L-tryptophan biosynthesis; Phenylalanine, tyrosine and tryptophan biosynthesis (map00400)

Gene Ontology:
Molecular function: tryptophan synthase activity

References:
PMID 15531882